L-arabitol:NAD+ 1-oxidoreductase
KEGG reaction R01758

## Equation
L-Arabitol + NAD+ <=> L-Arabinose + NADH + H+

## Compounds
- NAD+ (C00003, C21H28N7O14P2)
- NADH (C00004, C21H29N7O14P2)
- H+ (C00080, H)
- L-Arabinose (C00259, C5H10O5)
- L-Arabitol (C00532, C5H12O5)

## Substrate-product pairs
- NAD+ / NADH (RC00001)
- L-Arabinose / L-Arabitol (RC00133)

## Pathways
- Pentose and glucuronate interconversions (map00040)
- Metabolic pathways (map01100)

## Enzymes
- aldose reductase (EC 1.1.1.21)
- (EC 1.1.1.-)

## Orthologs
- aldehyde reductase (AKR1B, K00011): human AKR1B1, AKR1B15, AKR1B10
- L-arabinose reductase (LARA, K25881)

## Comment
- NADP+ (see R01759)

## Cross-references
- RHEA: 25228
